Amino acid metabolism: Glycine, Serine and Threonine metabolism in Synechococcus elongatus PCC 7942
Subsystem of iJB785, a genome-scale metabolic model of Synechococcus elongatus PCC 7942. It holds 10 reactions and 13 genes.

- 3-Phospho-D-glycerate + NAD+ <-> 3-Phosphohydroxypyruvate + H+ + NADH in the cytosol. Phosphoglycerate dehydrogenase (EC 1.1.1.95), encoded by SYNPCC7942_RS07670. Rhea 12644, 12643; KEGG R01513; MetaNetX MNXR102527.
- 3-Phosphohydroxypyruvate + L-Glutamate <-> 2-Oxoglutarate + O-Phospho-L-serine in the cytosol. Phosphoserine transaminase (EC 2.6.1.52), encoded by SYNPCC7942_RS00970. Rhea 14331, 14329; KEGG R04173; MetaNetX MNXR103225.
- H2O + O-Phospho-L-serine -> Phosphate + L-Serine in the cytosol. Phosphoserine phosphatase (L-serine) (EC 3.1.3.3), encoded by SYNPCC7942_RS02470. Rhea 21208, 21211; KEGG R00582; MetaNetX MNXR103260.
- L-Serine + 5,6,7,8-Tetrahydrofolate <-> Glycine + H2O + 5,10-Methylenetetrahydrofolate in the cytosol. Glycine hydroxymethyltransferase, reversible (EC 2.1.2.1), encoded by glyA [SYNPCC7942_RS01435]. Rhea 15481, 15483; KEGG R00945; MetaNetX MNXR100142.
- Glycine + NAD+ + 5,6,7,8-Tetrahydrofolate -> CO2 + 5,10-Methylenetetrahydrofolate + NADH + Ammonium in the cytosol. Glycine Cleavage System (EC 1.4.4.2, 1.8.1.4, 2.1.2.10), encoded by SYNPCC7942_RS10380 and SYNPCC7942_RS10385 and SYNPCC7942_RS11730. Rhea 27760, 27759; KEGG R01221; MetaNetX MNXR100330.
- L-Aspartate + ATP -> 4-Phospho-L-aspartate + ADP in the cytosol. Aspartate kinase (EC 2.7.2.4), encoded by SYNPCC7942_RS05135. Rhea 23779, 23777; KEGG R00480; MetaNetX MNXR96085.
- 4-Phospho-L-aspartate + H+ + NADPH -> L-Aspartate 4-semialdehyde + NADP+ + Phosphate in the cytosol. Aspartate-semialdehyde dehydrogenase (EC 1.2.1.11), encoded by SYNPCC7942_RS09375. Rhea 24285, 24284; KEGG R02291; MetaNetX MNXR96039.
- L-Aspartate 4-semialdehyde + H+ + NADPH -> L-Homoserine + NADP+ in the cytosol. Homoserine dehydrogenase (NADPH) (EC 1.1.1.3), encoded by SYNPCC7942_RS10595. Rhea 15761, 15764; KEGG R01775; MetaNetX MNXR100734.
- ATP + L-Homoserine -> ADP + H+ + O-Phospho-L-homoserine in the cytosol. Homoserine kinase (EC 2.7.1.39), encoded by SYNPCC7942_RS07365. Rhea 13985, 13987; KEGG R01771; MetaNetX MNXR100737.
- H2O + O-Phospho-L-homoserine -> Phosphate + L-Threonine in the cytosol. Threonine synthase (EC 4.2.3.1), encoded by SYNPCC7942_RS13305 or SYNPCC7942_RS09055. Rhea 10842, 10841; KEGG R01466; MetaNetX MNXR104846.

Genes: SYNPCC7942_RS10380, SYNPCC7942_RS10385, SYNPCC7942_RS11730, SYNPCC7942_RS10595, SYNPCC7942_RS13305, SYNPCC7942_RS09055, SYNPCC7942_RS02470, SYNPCC7942_RS09375, SYNPCC7942_RS07670, SYNPCC7942_RS05135, SYNPCC7942_RS07365, SYNPCC7942_RS00970, glyA